Recon3D: Miscellaneous (part 1 of 3)
Organism: Homo sapiens
374 reactions and 1054 genes.

1. R Group Phosphotase 1, EC 3.1.6.8
   ATP + CoA + R Total → AMP + Diphosphate + R Total Coenzyme A  (cytosol)

2. R Group Phosphotase 2
   ATP + CoA + R Total 2 Position → AMP + Diphosphate + R Total 2 Coenzyme A  (cytosol)

3. R Group Phosphotase 3
   ATP + CoA + R Total 3 Position → AMP + Diphosphate + R Total 3 Coenzyme A  (cytosol)

4. Catalase A, Peroxisomal, EC 1.11.1.6
   2 Hydrogen Peroxide → Oxygen + 2 H2O  (peroxisome)
   Genes: CAT
   Evidence: PMID 18634816, 18634817

5. Decaprenyl Synthase, EC 2.5.1.91
   7 Isopentenyl Diphosphate + Farnesyl Diphosphate → 7 Diphosphate + All Trans Decaprenyl Diphosphate  (cytosol)
   Evidence: PMID 16262699, 10586494
   Note: by analogy to other dimethyl transferase rxns. See PMID: 10586494, human interemidate (from C15 ->C50) not explicitly determined yet, however it is known to occur since this pathway is essential in Q10 synthesis. For human metabolism: may be associated w/ GeneID: 23590 TPRT - recheck lit in future IT and NJ

6. Carboxylic Acid Dissociation, EC 4.2.1.1
   H2O + CO2 → H+ + Bicarbonate  (mitochondrion)
   Genes: CA5A or CA5B
   Evidence: PMID 10677517

7. HMR_8750, EC 3.1.3.67
   H+ + Bicarbonate ⇌ Carbonic Acid  (mitochondrion)

8. Inorganic Triphosphatase, EC 3.6.1.25
   H2O + Triphosphate → H+ + Orthophosphate + Diphosphate  (cytosol)
   Evidence: PMID 14802382

9. Inorganic Triphosphatase, Mitochondrial, EC 3.6.1.1
   H2O + Triphosphate → H+ + Orthophosphate + Diphosphate  (mitochondrion)

10. Inorganic Diphosphatase, Endoplasmic Reticulum, EC 3.6.1.1
   H2O + Diphosphate → H+ + 2 Orthophosphate  (endoplasmic reticulum)
   Genes: G6PC1 or G6PC3 or G6PC2

11. Inorganic Diphosphatase, Nuclear, EC 3.6.1.1
   H2O + Diphosphate → H+ + 2 Orthophosphate  (nucleus)

12. Peroxidase (Multiple Substrates), EC 1.11.1.7
   Hydrogen Peroxide + Methanol → 2 H2O + Formaldehyde  (cytosol)
   Genes: EPX or PRDX6
   Evidence: PMID 10464338
   Note: RS/TV (6/3/05) Peroxidases can act on a variety of substrates which are oxidized, not just methanol.

13. S- (Hydroxymethyl)Glutathione Synthase, EC 4.4.1.22
   Reduced Glutathione + Formaldehyde ⇌ Hydroxymethylglutathione  (cytosol)

14. S- (Hydroxymethyl)Glutathione Dehydrogenase, EC 1.1.1.284
   NAD+ + Hydroxymethylglutathione ⇌ H+ + NADH + S-Formylglutathionate  (cytosol)
   Genes: ADH5
   Evidence: PMID 18288723

15. Fldact, EC 3.2.1.18
   Formaldehyde + 5,6,7,8-Tetrahydrofolate → H2O + 5,10-Methylenetetrahydrofolate  (cytosol)
   Evidence: PMID 22041191
   Note: taken from adipocyte model

16. Alcohol Dehydrogenase (Methanol), EC 1.1.1.1
   NAD+ + Methanol ⇌ H+ + NADH + Formaldehyde  (cytosol)
   Genes: ADH1A or ADH7 or ADH6 or (ADH1B and ADH1A) or (ADH1B and ADH1C) or ADH5 or ADH4 or (ADH1C and ADH1A) or ADH1B or ADHFE1 or PTGR3 or ADH1C or PTGR3
   Evidence: PMID 11128434, 11762128, 12592711, 9806434

17. Peroxidase (Multiple Substrates), EC 1.11.1.7
   Hydrogen Peroxide + Methanol → 2 H2O + Formaldehyde  (lysosome)
   Genes: MPO
   Evidence: PMID 10777476, 14972011
   Note: RS/TV (6/3/05) Peroxidases can act on a variety of substrates which are oxidized, not just methanol.

18. Thioredoxin (Ubiquinone 10) Reductase (NADPH), EC 1.8.1.9
   H+ + NADPH + Ubiquinone-10 → NADP+ + Ubiquinol-10  (cytosol)
   Genes: TXNRD1 or TXNRD1 or TXNRD1 or TXNRD1
   Evidence: PMID 12435734, 8577704, 8999974
   Note: Xia et al, 2003, JBC, 2141-2146

19. Thioredoxin (Ubiquinone 10) Reductase (NADH), EC 1.8.1.9
   H+ + NADH + Ubiquinone-10 → NAD+ + Ubiquinol-10  (cytosol)
   Genes: TXNRD1 or TXNRD1 or TXNRD1 or TXNRD1
   Evidence: PMID 12435734, 8577704, 8999974
   Note: Xia et al, 2003, JBC, 2141-2146

20. Fe (II):Oxygen Oxidoreductase, EC 1.16.3.1
   4 H+ + 4 Iron (Fe2+) + Oxygen ⇌ 2 H2O + 4 Iron (Fe3+)  (extracellular space)
   Genes: CP or (FTL and FTH1 and CP) or (FTMT)
   Evidence: PMID 16405854, 2154449, 9162052, 9722559

21. Succinyl Coenzyme A:Glycine C-Succinyl-Transferase (Decarboxylating), EC 2.3.1.37
   Glycine + Succinyl Coenzyme A ⇌ CoA + 2-Amino-3-Oxoadipate  (mitochondrion)
   Genes: ALAS1 or ALAS2
   Evidence: PMID 7592562

22. Succinyl Coenzyme A:Glycine C-Succinyl-Transferase (Decarboxylating), EC 2.3.1.37
   H+ + 2-Amino-3-Oxoadipate ⇌ CO2 + 5-Amino-4-Oxopentanoate  (mitochondrion)
   Genes: ALAS1 or ALAS2
   Evidence: PMID 7592562

23. Glycerone Phosphate Phosphohydrolase (Alkaline Optimum), EC 3.1.3.1
   H2O + Dihydroxyacetone Phosphate ⇌ Orthophosphate + Glycerone  (extracellular space)
   Genes: ALPL
   Evidence: PMID 1730777, 3042787

24. Glycerol:NADP+ Oxidoreductase, EC 1.1.1.72
   NADP+ + Glycerol → H+ + NADPH + D-Glyceraldehyde  (mitochondrion)
   Genes: AKR1B1 or AKR1A1
   Evidence: PMID 11716357, 6753936, 6815419, 8916913, 9693960

25. D-Glyceraldehyde:NAD+ Oxidoreductase, EC 1.2.1.3
   H2O + NAD+ + D-Glyceraldehyde → 2 H+ + NADH + D-Glycerate  (mitochondrion)
   Genes: ALDH3A2 or ALDH2 or ALDH1B1 or ALDH9A1 or ALDH7A1
   Evidence: PMID 12705826, 170276, 6189823, 6285247, 8155713

26. ATP:(R)-Glycerate 3-Phosphotransferase, EC 2.7.1.31
   ATP + D-Glycerate → H+ + ADP + 3-Phospho-D-Glycerate  (mitochondrion)
   Genes: GLYCTK
   Evidence: PMID 16753811, 216417, 2537226, 6252205

27. CMP-N-Acetylneuraminate, Ferrocytochrome-B5:Oxygen Oxidoreductase (N-Acetyl-Hydroxylating), EC 1.14.18.2
   Oxygen + H+ + NADH + Cytidine-5'-Monophosphate-N-Acetyl-Beta-Neuraminate → H2O + NAD+ + Cytidine-5'-Monophosphate-Neungc  (cytosol)
   Genes: CMAHP
   Evidence: PMID 11211935, 2249689, 8112313

28. CTP:N-Acylneuraminate Cytidylyltransferase, EC 2.7.7.43
   Cytidine-5'-Triphosphate + NeuNGc ⇌ Diphosphate + Cytidine-5'-Monophosphate-Neungc  (cytosol)
   Genes: CMAS
   Evidence: PMID 1577759, 422125, 4288894, 4803836, 9689047

29. Cytidine Monophospho-N-Acetylneuraminic Acid Hydroxylase, EC 1.14.18.2
   Oxygen + H+ + NADPH + Cytidine-5'-Monophosphate-N-Acetyl-Beta-Neuraminate → H2O + NADP+ + Cytidine-5'-Monophosphate-Neungc  (cytosol)
   Genes: CMAHP
   Evidence: PMID 10052592, 1964451, 2249689

30. Citrate Hydro-Lyase, EC 4.2.1.4
   Citrate ⇌ H2O + Cis-Aconitate  (mitochondrion)
   Genes: ACO2 or ACO1
   Evidence: PMID 15263083, 16511074

31. Isocitrate Hydro-Lyase, EC 4.2.1.3
   Isocitric Acid ⇌ H2O + Cis-Aconitate  (mitochondrion)
   Genes: ACO2 or ACO1
   Evidence: PMID 15263083, 16511074

32. Propanoate:Coa Ligase (AMP-Forming), EC 2.7.7.12
   H+ + ATP + Propionate → Diphosphate + Propinol Adenylate  (mitochondrion)
   Genes: ACSS3 or ACSS2 or ACSS1
   Evidence: PMID 10843999, 1924964, 2009071, 2884217, 7341659

33. Propinol Adenylate:Coa Ligase (AMP-Forming), EC 6.2.1.17
   CoA + Propinol Adenylate → H+ + Propanoyl Coenzyme A + AMP  (mitochondrion)
   Genes: ACSS3 or ACSS2 or ACSS1
   Evidence: PMID 10843999, 1924964, 2009071, 2884217, 7341659

34. Propanoyl Coenzyme A: (Acceptor) 2, 3-Oxidoreductase, EC 1.3.99.3
   Propanoyl Coenzyme A + Ubiquinone-10 → Ubiquinol-10 + Acryloyl Coenzyme A  (mitochondrion)
   Genes: ACADM
   Evidence: PMID 10502673, 3597357, 4062874

35. Lactose 6-Phosphate Galactohydrolase, EC 3.2.1.23
   H2O + Lactose-6P → Orthophosphate + Lactose  (extracellular space)
   Genes: GLB1
   Evidence: PMID 3109378

36. Pyruvate:[Dihydrolipoyllysine-Residue Acetyltransferase]-Lipoyllysine 2-Oxidoreductase (Decarboxylating, Acceptor-Acetylating), EC 1.2.4.1
   H+ + Pyruvate + Lipoamide → CO2 + S-Acetyldihydrolipoamide  (mitochondrion)
   Genes: (PDHA1 and PDHB) or PDHA2
   Evidence: PMID 18032470, 2323578, 2748588

37. Acetyl Coenzyme A:Enzyme N6- (Dihydrolipoyl)Lysine S-Acetyltransferase, EC 2.3.1.12
   CoA + S-Acetyldihydrolipoamide → Acetyl Coenzyme A + Dihydrolipoamide  (mitochondrion)
   Genes: DLAT
   Evidence: PMID 12108679, 14741190

38. Succinyl Coenzyme A:Enzyme N6- (Dihydrolipoyl)Lysine S-Succinyltransferase, EC 2.3.1.61
   Succinyl Coenzyme A + Dihydrolipoamide ⇌ CoA + S-Succinyldihydrolipoamide  (mitochondrion)
   Genes: DLST
   Evidence: PMID 8076640, 9620315

39. 2-Oxoglutarate Dehydrogenase E1 Component, EC 1.2.4.2
   Lipoamide + 3-Carboxy-1-Hydroxypropyl-Thpp ⇌ Thiamine Diphosphate + S-Succinyldihydrolipoamide  (mitochondrion)
   Genes: OGDH
   Evidence: PMID 10676873

40. 2-Oxoglutarate Dehydrogenase E1 Component, EC 1.2.4.2
   H+ + 2-Oxoglutarate + Thiamine Diphosphate → CO2 + 3-Carboxy-1-Hydroxypropyl-Thpp  (mitochondrion)
   Genes: OGDH
   Evidence: PMID 10676873, 3207422

41. 3-Methyl-2-Oxobutanoate:[Dihydrolipoyllysine-Residue (2-Methylpropanoyl)Transferase] Lipoyllysine 2-Oxidoreductase (Decarboxylating, Acceptor-2-Methylpropanoylating), EC 1.2.4.4
   H+ + 3-Methyl-2-Oxobutanoate + Lipoamide → CO2 + S-(2-Methylpropanoyl)-Dihydrolipoamide  (mitochondrion)
   Genes: BCKDHA and BCKDHB and TMEM91
   Evidence: PMID 11839747, 12387880, 15576032

42. 4-Methyl-2-Oxopentanoate:[Dihydrolipoyllysine-Residue (2-Methylpropanoyl)Transferase] Lipoyllysine 2-Oxidoreductase (Decarboxylating, Acceptor-2-Methylpropanoylating), EC 1.2.4.4
   H+ + 4-Methyl-2-Oxopentanoate + Lipoamide → CO2 + S-(3-Methylbutanoyl)-Dihydrolipoamide  (mitochondrion)
   Genes: BCKDHA and BCKDHB and TMEM91
   Evidence: PMID 11839747, 12387880, 15576032

43. 3-Methylbutanoyl Coenzyme A:Enzyme N6- (Dihydrolipoyl)Lysine S- (3-Methylbutanoyl)Transferase Valine, Leucine And Isoleucine Degradation, EC 2.3.1.168
   CoA + S-(3-Methylbutanoyl)-Dihydrolipoamide → Isovaleryl Coenzyme A + Dihydrolipoamide  (mitochondrion)
   Genes: DBT
   Evidence: PMID 1943690

44. Isomaltose 6-Alpha-D-Glucanohydrolase, EC 3.2.1.10
   H2O + Isomaltose, Brachiose ⇌ 2 D-Glucose  (extracellular space)
   Genes: SI
   Evidence: PMID 17194452

45. ATP:Sedoheptulose 7-Phosphate 1-Phosphotransferase, EC 2.7.1.11
   ATP + Sedoheptulose 7-Phosphate ⇌ H+ + ADP + Sedoheptulose 1,7-Bisphosphate  (cytosol)
   Genes: PFKL
   Evidence: PMID 4084320, 4272358

46. Sedoheptulose 1, 7-Bisphosphate D-Glyceraldehyde-3-Phosphate-Lyase Carbon Fixation, EC 4.1.2.13
   Sedoheptulose 1,7-Bisphosphate ⇌ Dihydroxyacetone Phosphate + D-Erythrose 4-Phosphate  (cytosol)
   Genes: ALDOC or ALDOB or ALDOA
   Evidence: PMID 10214945, 2198022, 4052378, 4084320, 6952783

47. UTP:Sedoheptulose 7-Phosphate 1-Phosphotransferase, EC 2.7.1.11
   Uridine-5'-TrIphosphate + Sedoheptulose 7-Phosphate ⇌ H+ + Uridine Diphosphate + Sedoheptulose 1,7-Bisphosphate  (cytosol)
   Genes: PFKL
   Evidence: PMID 11945275

48. Isocitrate:NADP+ Oxidoreductase (Decarboxylating), EC 1.1.1.42
   NADP+ + Isocitric Acid → H+ + NADPH + Oxalosuccinate  (mitochondrion)
   Genes: IDH1 or IDH2
   Evidence: PMID 10521434, 16489927, 9866202

49. Oxalosuccinate:NADP+ Oxidoreductase (Decarboxylating), EC 1.1.1.42
   H+ + Oxalosuccinate → 2-Oxoglutarate + CO2  (mitochondrion)
   Genes: (IDH3G and IDH3B and IDH3A) or IDH1 or IDH2
   Evidence: PMID 16489927, 9866202

50. 2-Oxoglutarate:[Dihydrolipoyllysine-Residue Succinyltransferase]-Lipoyllysine 2-Oxidoreductase (Decarboxylating, Acceptor-Succinylating), EC 1.2.4.2
   H+ + 2-Oxoglutarate + Lipoamide → CO2 + S-Succinyldihydrolipoamide  (mitochondrion)
   Genes: OGDH
   Evidence: PMID 10676873

51. Ec:1.1.1.42
   NAD+ + Isocitric Acid ⇌ H+ + NADH + Oxalosuccinate  (mitochondrion)
   Genes: (IDH3G and IDH3B and IDH3A) or IDH1 or IDH2
   Evidence: PMID 10521434, 16489927, 18484410, 9866202

52. Isocitrate:NADP+ Oxidoreductase (Decarboxylating), EC 1.1.1.42
   NADP+ + Isocitric Acid ⇌ H+ + NADPH + Oxalosuccinate  (peroxisome)
   Genes: IDH1 or IDH2
   Evidence: PMID 10521434, 16489927, 9866202

53. Oxalosuccinate:NADP+ Oxidoreductase (Decarboxylating), EC 1.1.1.42
   H+ + Oxalosuccinate → 2-Oxoglutarate + CO2  (peroxisome)
   Genes: IDH1 or IDH2
   Evidence: PMID 16489927, 9866202

54. 2-Oxoadipate:Lipoamde 2-Oxidoreductase (Decarboxylating And Acceptor-Succinylating) Lysine Degradation, EC 1.2.4.2
   H+ + 2-Oxoadipate + Lipoamide → CO2 + S-Glutaryldihydrolipoamide  (mitochondrion)
   Genes: OGDH
   Evidence: PMID 10676873

55. Glutaryl Coenzyme A:Dihydrolipoamide S-Succinyltransferase Lysine Degradation, EC 2.3.1.61
   CoA + S-Glutaryldihydrolipoamide → Glutaryl Coenzyme A + Dihydrolipoamide  (mitochondrion)
   Genes: DLST
   Evidence: PMID 9620315

56. Phenylacetaldehyde:NAD+ Oxidoreductase Phenylalanine Metabolism Styrene Degradation, EC 1.2.1.5
   H2O + NAD+ + Phenylacetaldehyde → 2 H+ + NADH + Phenylacetate  (mitochondrion)
   Genes: ALDH3B1 or ALDH3A1 or ALDH3B2 or ALDH1A3
   Evidence: PMID 15230339

57. Aldehyde:NADP+ Oxidoreductase Phenylalanine Metabolism, EC 1.2.1.5
   H2O + NADP+ + Phenylacetaldehyde → 2 H+ + NADPH + Phenylacetate  (mitochondrion)
   Genes: ALDH3B1 or ALDH3A1 or ALDH3B2 or ALDH1A3
   Evidence: PMID 17379813, 18621017

58. 4-Nitrophenyl Phosphate Phosphohydrolase Gamma-Hexachlorocyclohexane Degradation, EC 3.1.3.41
   H2O + 4-Nitrophenyl-Phosphate ⇌ 4-Nitrophenolate + Orthophosphate  (extracellular space)
   Genes: ALPL
   Evidence: PMID 11797369, 1730777, 388794

59. L-Fucose Ketol-Isomerase, EC 5.3.1.25
   L-Fucose → L-Fuculose  (cytosol)
   Evidence: PMID 457669, 5050937

60. CTP:D-Tagatose 6-Phosphate 1-Phosphotransferase, EC 2.7.1.11
   Cytidine-5'-Triphosphate + D-Tagatofuranose 6-Phosphate ⇌ H+ + Cytidine-5'-DIphosphate + D-Tagatofuranose 1,6-Bisphosphate  (cytosol)
   Genes: PFKL
   Evidence: PMID 131802, 1810251, 193556, 2987258, 6091737

61. ITP:D-Tagatose 6-Phosphate 1-Phosphotransferase, EC 2.7.1.11
   Iinosine-5'-Triphosphate + D-Tagatofuranose 6-Phosphate ⇌ H+ + Inosine-5'-Diphosphate + D-Tagatofuranose 1,6-Bisphosphate  (cytosol)
   Genes: PFKL
   Evidence: PMID 131802, 1810251

62. Galactosylglycerol Galactohydrolase, EC 3.2.1.23
   H2O + Galactosylglycerol ⇌ D-Galactose + Glycerol  (extracellular space)
   Genes: GLA
   Evidence: PMID 3569296

63. (5-Glutamyl)-Peptide:Amino-Acid 5-Glutamyltransferase Cyanoamino Acid Metabolism, EC 2.3.2.2
   H+ + L-Glutamate + L-3-Cyanoalanine → H2O + Gamma-Glutamyl-Beta-Cyanoalanine  (extracellular space)
   Genes: (GGT5 or GGT1 or GGTLC1 or GGT2P or LOC102724197 or GGT7 or GGT6) or ((GGT5 or GGT1 or GGTLC1 or GGT2P or LOC102724197 or GGT7 or GGT6) and GGTLC2)
   Evidence: PMID 1968061

64. (5-Glutamyl)-Peptide:Amino-Acid 5-Glutamyltransferase Cyanoamino Acid Metabolism, EC 2.3.2.2
   2 H+ + L-Glutamate + L-3-Cyanoalanine → H2O + Gamma-Glutamyl-3-Aminopropiononitrile + CO2  (extracellular space)
   Genes: (GGT5 or GGT1 or GGTLC1 or GGT2P or LOC102724197 or GGT7 or GGT6) or ((GGT5 or GGT1 or GGTLC1 or GGT2P or LOC102724197 or GGT7 or GGT6) and GGTLC2)
   Evidence: PMID 1968061

65. (S)-3-Methyl-2-Oxopentanoate:[Dihydrolipoyllysine-Residue (2-Methylpropanoyl)Transferase] Lipoyllysine 2-Oxidoreductase (Decarboxylating, Acceptor-2-Methylpropanoylating), EC 1.2.4.4
   H+ + 3-Methyl-2-Oxopentanoate + Lipoamide → CO2 + S-(2-Methylbutanoyl)-Dihydrolipoamide  (mitochondrion)
   Genes: BCKDHA and BCKDHB and TMEM91
   Evidence: PMID 11839747, 12387880, 15576032

66. (S)-2-Methylbutanoyl Coenzyme A:Enzyme N6- (Dihydrolipoyl)Lysine S- (2-Methylbutanoyl)Transferase Valine, Leucine And Isoleucine Degradation, EC 2.3.1.168
   CoA + S-(2-Methylbutanoyl)-Dihydrolipoamide → 2-Methylbutanoyl Coenzyme A + Dihydrolipoamide  (mitochondrion)
   Genes: DBT
   Evidence: PMID 1943690

67. 2-Amino-4-Hydroxy-6- (Erythro-1, 2, 3-Trihydroxypropyl) Dihydropteridine Triphosphate Phosphohydrolase (Alkaline Optimum), EC 3.1.3.1
   3 H2O + 7,8-Dihydroneopterin 3-Triphosphate ⇌ 2 H+ + 3 Orthophosphate + Dihydroneopterin  (extracellular space)
   Genes: ALPL
   Evidence: PMID 1730777

68. (S)-3-Hydroxyhexadecanoyl Coenzyme A Hydro-Lyase, EC 4.2.1.17
   H2O + Trans-Hexadec-2-Enoyl Coenzyme A → 3S-Hydroxyhexadecanoyl Coenzyme A  (mitochondrion)
   Genes: HADHA and EHHADH and ECHS1
   Evidence: PMID 8012501, 8188243

69. 3-Ketolactose Galactohydrolase, EC 3.2.1.23
   H2O + 3-Ketolactose → D-Glucose + 3-Keto-Beta-D-Galactose  (extracellular space)
   Genes: GLB1
   Evidence: PMID 3109378

70. 3, 4-Dihydroxymandelaldehyde:NAD+ Oxidoreductase Tyrosine Metabolism, EC 1.2.1.5
   H2O + NAD+ + 3,4-Dihydroxymandelaldehyde ⇌ 2 H+ + NADH + 3,4-Dihydroxymandelate  (mitochondrion)
   Genes: ALDH3B1 or ALDH3A1 or ALDH3B2 or ALDH1A3
   Evidence: PMID 10424772, 11958479, 3466164

71. 3, 4-Dihydroxymandelaldehyde:NADP+ Oxidoreductase Tyrosine Metabolism, EC 1.2.1.5
   H2O + NADP+ + 3,4-Dihydroxymandelaldehyde → 2 H+ + NADPH + 3,4-Dihydroxymandelate  (mitochondrion)
   Genes: ALDH3B1 or ALDH3A1 or ALDH3B2 or ALDH1A3
   Evidence: PMID 11790142, 12604221

72. 3-Methoxy-4-Hydroxyphenylacetaldehyde:NAD+ Oxidoreductase Tyrosine Metabolism, EC 1.2.1.5
   H2O + NAD+ + (4-Hydroxy-3-Methoxyphenyl)Acetaldehyde ⇌ 2 H+ + NADH + Homovanillate  (mitochondrion)
   Genes: ALDH3B1 or ALDH3A1 or ALDH3B2 or ALDH1A3
   Evidence: PMID 17379813, 18621017

73. 3-Methoxy-4-Hydroxyphenylacetaldehyde:NADP+ Oxidoreductase Tyrosine Metabolism, EC 1.2.1.5
   H2O + NADP+ + (4-Hydroxy-3-Methoxyphenyl)Acetaldehyde → 2 H+ + NADPH + Homovanillate  (mitochondrion)
   Genes: ALDH3B1 or ALDH3A1 or ALDH3B2 or ALDH1A3
   Evidence: PMID 1898068

74. 3-Methoxy-4-Hydroxyphenylglycolaldehyde:NAD+ Oxidoreductase Tyrosine Metabolism, EC 1.2.1.5
   H2O + NAD+ + 3-Methoxy-4-Hydroxyphenylglycolaldehyde ⇌ 2 H+ + NADH + 3-Methoxy-4-Hydroxymandelate  (mitochondrion)
   Genes: ALDH3B1 or ALDH3A1 or ALDH3B2 or ALDH1A3
   Evidence: PMID 17379813, 18621017

75. 3-Methoxy-4-Hydroxyphenylglycolaldehyde:NADP+ Oxidoreductase Tyrosine Metabolism, EC 1.2.1.5
   H2O + NADP+ + 3-Methoxy-4-Hydroxyphenylglycolaldehyde → 2 H+ + NADPH + 3-Methoxy-4-Hydroxymandelate  (mitochondrion)
   Genes: ALDH3B1 or ALDH3A1 or ALDH3B2 or ALDH1A3
   Evidence: PMID 17379813, 18621017

76. Uroporphyrinogen I Carboxy-Lyase, EC 4.1.1.37
   4 H+ + Uroporphyrinogeni ⇌ Coproporphyrinogen I + 4 CO2  (extracellular space)
   Genes: UROD
   Evidence: PMID 17360334

77. Formamidopyrimidine Nucleoside Triphosphate 7, 8-8, 9-Dihydrolase, EC 3.5.4.16
   H2O + Formamidopyrimidine Nucleoside Triphosphate → H+ + Formate + 2,5-Diaminopyrimidine Nucleoside Triphosphate  (cytosol)
   Genes: GCH1
   Evidence: PMID 10727395

78. 3-Hydroxy-2-Methylpropanoyl Coenzyme A Hydrolase, EC 3.1.2.4
   H2O + 3-Hydroxyisobutyryl Coenzyme A → H+ + CoA + 3-Hydroxy-2-Methylpropanoate  (mitochondrion)
   Genes: HIBCH
   Evidence: PMID 11580916, 8188708

79. Spontaneous Reaction, EC 1.5.1.20
   H2O + Thiosulfate → 2 H+ + Sulfate + Hydrosulfide  (cytosol)
   Evidence: PMID 1119805, 2383427

80. Citrate Oxaloacetate-Lyase ( (Pro-3S)-Ch2Coo- ->Acetate), EC 4.1.3.6
   Citrate ⇌ Acetate + Oxaloacetate  (mitochondrion)
   Evidence: PMID 11741334

81. Methylsterol Monooxygenase, EC 1.14.13.72
   2 Oxygen + H+ + NADPH + 14-Demethyllanosterol → 2 H2O + NADP+ + 4Alpha-Methylzymosterol-4-Carboxylate  (endoplasmic reticulum)
   Evidence: PMID 14653780, 6299366, 7430141

82. Hydroxysteroid (17-Beta) Dehydrogenase 7, EC 1.1.1.270
   3 H+ + NADP+ + 3-Keto-4-Methylzymosterol ⇌ NADPH + 4Alpha-Methylzymosterol  (endoplasmic reticulum)
   Genes: HSD17B7
   Evidence: PMID 10544267, 12732193, 12829805

83. Sterol Esterase, EC 3.1.1.13
   H2O + Cholest-5-En-3Beta-Yl Hexadecanoate → H+ + Cholesterol + Hexadecanoate (N-C16:0)  (lysosome)
   Genes: LIPA or CEL
   Evidence: PMID 11230747, 8112342

84. Sterol Esterase, EC 3.1.1.13
   H2O + Cholest-5-En-3Beta-Yl Octadecanoate → H+ + Cholesterol + Octadecanoate (N-C18:0)  (lysosome)
   Genes: LIPA or CEL
   Evidence: PMID 11230747, 8112342

85. Sterol Esterase, EC 3.1.1.13
   H2O + Cholest-5-En-3B-Yl (9Z-Octadecenoate) → H+ + Cholesterol + Octadecenoate (N-C18:1)  (lysosome)
   Genes: LIPA or CEL
   Evidence: PMID 11230747, 8112342

86. Sterol Esterase, EC 3.1.1.13
   H2O + Cholest-5-En-3Beta-Yl (9Z,12Z-Octadecadienoate) → H+ + Cholesterol + Linoleate  (lysosome)
   Genes: LIPA or CEL
   Evidence: PMID 11230747, 8112342

87. Sterol Esterase, EC 3.1.1.13
   H2O + Cholest-5-En-3Beta-Yl (5Z,8Z,11Z,14Z-Eicosatetraenoate) → H+ + Cholesterol + Arachidonate  (lysosome)
   Genes: LIPA or CEL
   Evidence: PMID 11230747, 8112342

88. Postulated Transport Reaction
   FADH2 [mitochondrion] + FAD [cytosol] → FAD [mitochondrion] + FADH2 [cytosol]
   Evidence: PMID 8584017

89. Virtual ReactionPotential Definition, EC 6.2.1.3
   H2O + ATP → ADP + Orthophosphate + Adenosine-5'-Triphosphate-Energy  (cytosol)
   Evidence: PMID 17466261

90. Virtual ReactionPotential Definition, EC 6.2.1.3
   H2O + ATP → ADP + Orthophosphate + Adenosine-5'-Triphosphate-Energy  (mitochondrion)
   Evidence: PMID 17466261

91. Virtual ReactionPotential Definition, EC 6.2.1.3
   NADH → NAD+ + Nadh-Redox-Potential  (endoplasmic reticulum)
   Evidence: PMID 17466261

92. Virtual ReactionPotential Definition, EC 6.2.1.3
   NADH → NAD+ + Nadh-Redox-Potential  (cytosol)
   Evidence: PMID 17466261

93. Virtual ReactionPotential Definition, EC 6.2.1.3
   NADH → NAD+ + Nadh-Redox-Potential  (mitochondrion)
   Evidence: PMID 17466261

94. Virtual ReactionPotential Definition, EC 6.2.1.3
   NADH → NAD+ + Nadh-Redox-Potential  (peroxisome)
   Evidence: PMID 17466261

95. Virtual ReactionPotential Definition, EC 6.2.1.3
   NADPH → NADP+ + Nadph-Redox-Potential  (endoplasmic reticulum)
   Evidence: PMID 17466261

96. Virtual ReactionPotential Definition, EC 6.2.1.3
   NADPH → NADP+ + Nadph-Redox-Potential  (cytosol)
   Evidence: PMID 17466261

97. Virtual ReactionPotential Definition, EC 6.2.1.3
   NADPH → NADP+ + Nadph-Redox-Potential  (mitochondrion)
   Evidence: PMID 17466261

98. Virtual ReactionPotential Definition, EC 6.2.1.3
   NADPH → NADP+ + Nadph-Redox-Potential  (peroxisome)
   Evidence: PMID 17466261

99. Virtual ReactionPotential Definition, EC 6.2.1.3
   FADH2 → FAD + Fadh-Redox-Potential  (cytosol)
   Evidence: PMID 17466261

100. Virtual ReactionPotential Definition, EC 6.2.1.3
   H+ [mitochondrion] → H+ [cytosol] + Proton-Gradient [mitochondrion]
   Evidence: PMID 17466261

101. Virtual ReactionPotential Definition
   H+ [cytosol] → H+ [extracellular space] + Proton-Gradient [cytosol]
   Evidence: PMID 17466261

102. Virtual ReactionPotential Definition
   3'-Phosphoadenylyl Sulfate → Adenosine 3,5-Bismonophosphate + Activated-Sulphur  (cytosol)
   Evidence: PMID 17466261

103. Amylo-1, 6-Glucosidase, 4-Alpha-Glucanotransferase, EC 2.4.1.25
   Phosphorylase-Limit Dextrin (Glycogenin-1,6{4[1,4-Glc], 4[1,4-Glc]}) → Glycogenin-G7G1  (cytosol)
   Genes: AGL
   Evidence: PMID 12133002, 4475632, 5810070

104. Amylo-1, 6-Glucosidase, 4-Alpha-Glucanotransferase, EC 3.2.1.33
   H2O + Glycogenin-G7G1 → D-Glucose + Glycogen, Structure 3 (Glycogenin-7[1,4-Glc])  (cytosol)
   Genes: AGL
   Evidence: PMID 12133002, 4475632, 5810070

105. D-Galactosyl-N-Acetyl-D-Galactosaminyl- (N-Acetylneuraminyl)-D- Galactosyl-D-Glucosylceramide Galactohydrolase, EC 3.2.1.23
   H2O + Gm1-Pool → D-Galactose + Gm2-Pool  (extracellular space)
   Genes: GLB1
   Evidence: PMID 12133002, 4475632, 5810070

106. Acyl-CoA Oxidase, EC 1.3.3.6
   Butanoyl Coenzyme A + Ubiquinone-10 → Crotonoyl Coenzyme A + Ubiquinol-10  (mitochondrion)
   Genes: ACOX3 or ACOX1
   Evidence: PMID 17603022, 1774065, 3597357, 6240978, 7876265

107. L-Proline: (Acceptor) Oxidoreductase, EC 2.3.1.21
   Ubiquinol-10 + L-Proline ⇌ 5 H+ + Ubiquinone-10 + 1-Pyrroline-5-Carboxylate  (mitochondrion)
   Genes: PRODH
   Evidence: PMID 18506409

108. Long-Chain-Acyl Coenzyme A Dehydrogenase, EC 2.3.1.86
   2 Oxygen + 4 H+ + 2 NADPH + 2 Malonyl Coenzyme A + Gamma-Linolenoyl Coenzyme A ⇌ 2 H2O + 2 NADP+ + 4 CO2 + 2 CoA + Dihomo-Gamma-Linolenyl Coenzyme A  (endoplasmic reticulum)

109. Long-Chain-Acyl Coenzyme A Dehydrogenase, EC 2.3.1.86
   CoA + 3-Oxolaur-Cis-5-Enoyl Coenzyme A → Acetyl Coenzyme A + Cis-Dodec-3-Enoyl Coenzyme A  (mitochondrion)
   Genes: (ACAA2 and HADHB) or (HADHB and ACAA1)

110. Alcohol Dehydrogenase (NADP+), EC 1.1.1.2
   NADP+ + L-Gulonate ⇌ H+ + NADPH + D-Glucuronate  (cytosol)
   Genes: AKR1A1
   Evidence: PMID 1748675

111. Beta-Glucuronidase, EC 3.2.1.31
   H2O + Gama-Cehc-Glucuronide ⇌ H+ + D-Glucuronate + Gama-Carboxyethyl-Hydroxychroman  (cytosol)
   Genes: KL
   Evidence: PMID 10191290

112. Glucuronosyltransferase, EC 2.4.1.17
   Uridine-5'-Diphosphate-Glucuronate + Gama-Carboxyethyl-Hydroxychroman → Uridine Diphosphate + Gama-Cehc-Glucuronide  (cytosol)
   Genes: UGT1A1
   Evidence: PMID 10191290

113. Beta-Glucuronidase, EC 3.2.1.31
   H2O + Alpha-Cehc-Glucuronide ⇌ H+ + D-Glucuronate + 3'-Carboxy-Alpha-Chromanol  (cytosol)
   Genes: KL
   Evidence: PMID 10191290, 10690708, 11087858, 11818531

114. Glucuronosyltransferase, EC 2.4.1.17
   Uridine-5'-Diphosphate-Glucuronate + 3'-Carboxy-Alpha-Chromanol → Uridine Diphosphate + Alpha-Cehc-Glucuronide  (cytosol)
   Genes: UGT1A1
   Evidence: PMID 10191290

115. Dihydrolipoyl Dehydrogenase, EC 1.8.1.4
   Hydrogen Peroxide + H+ + Thiocyanate ⇌ H2O + Hypothiocyanite  (cytosol)
   Genes: TPO or PRDX6
   Evidence: PMID 11013238, 9665099

116. Dihydrolipoyl Dehydrogenase, EC 1.8.1.4
   H+ + Hydrogen Peroxide + Thiocyanate ⇌ H2O + Hypothiocyanite  (extracellular space)
   Genes: LPO
   Evidence: PMID 11013238, 9665099

117. Dihydrolipoyl Dehydrogenase, EC 1.8.1.4
   H+ + Hydrogen Peroxide + Thiocyanate ⇌ H2O + Hypothiocyanite  (lysosome)
   Genes: MPO or PRDX6
   Evidence: PMID 11013238, 9665099

118. Dihydrolipoyl Dehydrogenase, EC 1.8.1.4
   H+ + Hydrogen Peroxide + Thiocyanate ⇌ H2O + Hypothiocyanite  (nucleus)
   Genes: MPO
   Evidence: PMID 11013238, 9665099

119. RE0936
   H2O + Beta-Casomorphin ⇌ L-Isoleucine + Beta-Casomorphin (1-6)  (cytosol)
   Genes: ACE2
   Evidence: PMID 10969042, 11815627

120. RE0937, EC 3.1.6.2
   H2O + Neocasomorphin ⇌ L-Isoleucine + Neocasomorphin (1-5)  (cytosol)
   Genes: ACE2
   Evidence: PMID 10969042, 11815627

121. RE0936
   H2O + Beta-Casomorphin ⇌ L-Isoleucine + Beta-Casomorphin (1-6)  (extracellular space)
   Genes: ACE2
   Evidence: PMID 10969042, 11815627

122. RE0937, EC 3.1.6.2
   H2O + Neocasomorphin ⇌ L-Isoleucine + Neocasomorphin (1-5)  (extracellular space)
   Genes: ACE2
   Evidence: PMID 10969042, 11815627

123. RE0938, EC 3.1.6.2
   H2O + Apelin-13 ⇌ L-Phenylalanine + Apelin (1-12)  (cytosol)
   Genes: ACE2
   Evidence: PMID 10969042, 11384769, 11815627

124. Chymase, EC 3.4.21.39
   2 H2O + Kinetensin ⇌ L-Leucine + L-Phenylalanine + Kinetensin 1-7  (cytosol)
   Evidence: PMID 1800960

125. Carboxypeptidase A, EC 3.4.17.1
   H2O + Kinetensin ⇌ L-Leucine + Kinetensin 1-8  (cytosol)
   Evidence: PMID 1800960

126. Carboxypeptidase A, EC 3.4.17.1
   H2O + Neuromedin N ⇌ L-Leucine + Neuromedin N (1-4)  (cytosol)
   Evidence: PMID 1309362

127. RE0938
   H2O + Apelin-13 ⇌ L-Phenylalanine + Apelin (1-12)  (extracellular space)
   Genes: ACE2
   Evidence: PMID 10969042, 11384769, 11815627

128. Chymase, EC 3.4.21.39
   2 H2O + Kinetensin ⇌ L-Leucine + L-Phenylalanine + Kinetensin 1-7  (extracellular space)
   Genes: CMA1
   Evidence: PMID 1800960

129. Carboxypeptidase A, EC 3.4.17.1
   H2O + Kinetensin ⇌ L-Leucine + Kinetensin 1-8  (extracellular space)
   Genes: CPA1 or CPA2 or CPA6 or CPA5
   Evidence: PMID 1800960

130. Carboxypeptidase A, EC 3.4.17.1
   H2O + Neuromedin N ⇌ L-Leucine + Neuromedin N (1-4)  (extracellular space)
   Genes: CPA1 or CPA2 or CPA6 or CPA5
   Evidence: PMID 1309362